NRBF2 (nuclear receptor binding factor 2)
Homo sapiens, CollecTRI2

Regulator class: candidate transcription cofactor
Content: signed links from curated resources and from text mining of abstracts (ExTRI2); counts in brackets are statements of an increase or a decrease

Activated targets (1):
- PIK3C3 (phosphatidylinositol 3-kinase catalytic subunit type 3): ExTRI2 (2 up, 1 down); PMID 27385829, 25086043, 24849286

Repressed targets (6):
- TXNIP (thioredoxin interacting protein): ExTRI2; PMID 34530854
- ROMO1 (reactive oxygen species modulator 1): ExTRI2; PMID 34530854
- DDIT3 (DNA damage inducible transcript 3): ExTRI2; PMID 34530854
- IL1B (interleukin 1 beta): ExTRI2; PMID 34530854
- NLRP3 (NLR family pyrin domain containing 3): ExTRI2; PMID 34530854
- TNF (tumor necrosis factor): ExTRI2; PMID 34530854

Targets with no sign in the literature, given a negative sign by the database's default rules (3):
- COPB1 (coat protein complex I subunit beta 1): ExTRI2; PMID 25268225
- RARA (retinoic acid receptor alpha): ExTRI2; PMID 32350405
- RXRA (retinoid X receptor alpha): ExTRI2; PMID 32350405
